MNXR183024: reaction in the MetaNetX namespace

Reaction: CMP + GM1b = CMP-N-acetyl-beta-neuraminate + a ganglioside GA1 (d18:1(4E))
Not balanced or not checked.
Compounds:
- CMP (MNXM1103302; chebi:60377), C9H12N3O8P, charge -2, SMILES NC1=NC(=O)N([C@@H]2O[C@H](COP(=O)([O-])[O-])[C@@H](O)[C@H]2O)C=C1
- GM1b (MNXM735781; seedM:cpd21591)
- CMP-N-acetyl-beta-neuraminate (MNXM1103953; chebi:57812), C20H29N4O16P, charge -2, SMILES CC(=O)N[C@H]1[C@H]([C@H](O)[C@H](O)CO)O[C@](OP(=O)([O-])OC[C@H]2O[C@@H](N3C=CC(N)=NC3=O)[C@H](O)[C@@H]2O)(C(=O)[O-])C[C@@H]1O
- a ganglioside GA1 (d18:1(4E)) (MNXM1104127; chebi:27938), C45H79N2O23*, charge 0, SMILES [*]C(=O)N[C@@H](CO[C@@H]1O[C@H](CO)[C@@H](O[C@@H]2O[C@H](CO)[C@H](O[C@@H]3O[C@H](CO)[C@H](O)[C@H](O[C@@H]4O[C@H](CO)[C@H](O)[C@H](O)[C@H]4O)[C@H]3NC(C)=O)[C@H](O)[C@H]2O)[C@H](O)[C@H]1O)[C@H](O)/C=C/CCCCCCCCCCCCC

The same reaction in each source database:
- ModelSEED rxn39555: CMP-N-acetylneuraminate + CPD-19631 = CMP + GM1b
